Two-component response regulator RocA1 two-component response regulator RocA1 (rocA1, PA3948); also called rocA1

Organism: Pseudomonas aeruginosa PAO1
Location: Cytoplasmic
General function: regulation of transcription, DNA-templated, phosphorelay signal transduction system, positive regulation of transcription, DNA-templated
Specific function: sequence-specific DNA binding transcription factor activity, DNA binding, phosphorelay response regulator activity

Gene Ontology:
Function: sequence-specific DNA binding transcription factor activity; DNA binding; phosphorelay response regulator activity
Process: regulation of transcription, DNA-templated; phosphorelay signal transduction system; positive regulation of transcription, DNA-templated